Pentose phosphate pathway in Chlamydia caviae (strain ATCC VR-813 / DSM 19441 / 03DC25 / GPIC) (Chlamydophila caviae)

Class: Carbohydrate degradation

Sub-pathway: D-ribose 5-phosphate from D-ribulose 5-phosphate (non-oxidative stage)
Step 1 of 1: Ribose-5-phosphate isomerase A, gene rpiA (CCA_00632), UniProt Q822P7, EC 5.3.1.6
  aldehydo-D-ribose 5-phosphate = D-ribulose 5-phosphate [RHEA:14657]
  Function: Catalyzes the reversible conversion of ribose-5-phosphate to ribulose 5-phosphate.
  Evidence for the pathway: by sequence model

Sub-pathway: D-glyceraldehyde 3-phosphate and beta-D-fructose 6-phosphate from D-ribose 5-phosphate and D-xylulose 5-phosphate (non-oxidative stage)
Step 2 of 3: Transaldolase, gene tal (CCA_00689), UniProt Q822J3, EC 2.2.1.2
  D-sedoheptulose 7-phosphate + D-glyceraldehyde 3-phosphate = D-erythrose 4-phosphate + beta-D-fructose 6-phosphate [RHEA:17053]
  Location: Cytoplasm
  Evidence for the pathway: by sequence model
